TrlE, Flavoprotein monooxygenase (MITE MITE0000102; uniprot A0A2S1JZI9, genpept AWF83809.1)

Previously referenced retired MIBiG entry BGC0001487.

Reaction 1: other. Combines hydroxylation, decarboxylation and oxidation to generate tropolone from dihydrotropone-2-carboxylate
  O=C(O)C1=C(O)CC=CC=C1 => O=c1cccccc1O (Combines hydroxylation, decarboxylation and oxidation to generate tropolone from dihydrotropone-2-carboxylate)
  reaction SMARTS: [#8:1]-[#6:4](=[O:2])-[#6:11]-1=[#6:7](-[#8:3])-[#6:6]-[#6:5]=[#6:8]-[#6:9]=[#6:10]-1>>[#8:3]-[#6:7]-1=[#6:6]-[#6:5]=[#6:8]-[#6:9]=[#6:10]-[#6:11]-1=O
  evidence: In vitro assay; doi:10.1039/D4SC01715C

References: doi:10.1039/D4SC01715C